EC 2.4.1.10: levansucrase (BRENDA) (part 3 of 8)
Reaction: Sucrose + [6)-beta-D-fructofuranosyl-(2->]n alpha-D-glucopyranoside = D-glucose + [6)-beta-D-fructofuranosyl-(2->]n+1 alpha-D-glucopyranoside
Variants in Priestia megaterium: S173G (the mutant shows 59fold decrease in catalytic efficiency compared to the wild type enzyme) [Ortiz-Soto 2019]; S173T (the mutant shows 7fold decrease in catalytic efficiency compared to the wild type enzyme) [Ortiz-Soto 2019]; S422A (the mutant shows 4fold decrease in catalytic efficiency compared to the wild type enzyme) [Ortiz-Soto 2019]; W172A (the mutant shows 69fold decrease in catalytic efficiency compared to the wild type enzyme) [Ortiz-Soto 2019]; W94A (the mutant shows 11fold decrease in catalytic efficiency compared to the wild type enzyme) [Ortiz-Soto 2019]; Y247A (the mutant shows 2fold decrease in catalytic efficiency compared to the wild type enzyme) [Ortiz-Soto 2019]; Y247I (the mutant shows 2fold decrease in catalytic efficiency compared to the wild type enzyme) [Ortiz-Soto 2019]; Y247W (the mutant shows 0.2fold decrease in catalytic efficiency compared to the wild type enzyme) [Ortiz-Soto 2019]; Y421A (the mutant shows 520fold decrease in catalytic efficiency compared to the wild type enzyme) [Ortiz-Soto 2019]; Y421F (the mutant shows 33fold decrease in catalytic efficiency compared to the wild type enzyme) [Ortiz-Soto 2019]; Y421M (the mutant shows 302fold decrease in catalytic efficiency compared to the wild type enzyme) [Ortiz-Soto 2019]; Y421W (the mutant shows 101fold decrease in catalytic efficiency compared to the wild type enzyme) [Ortiz-Soto 2019]; Y439A (the mutant shows 2130fold decrease in catalytic efficiency compared to the wild type enzyme) [Ortiz-Soto 2019]; Y439F (the mutant shows 9fold decrease in catalytic efficiency compared to the wild type enzyme) [Ortiz-Soto 2019]; Y439M (the mutant shows 131fold decrease in catalytic efficiency compared to the wild type enzyme) [Ortiz-Soto 2019]; Y439W (the mutant shows 41fold decrease in catalytic efficiency compared to the wild type enzyme) [Ortiz-Soto 2019]
Molecular weight in Priestia megaterium: 52000 Da (MALDI-TOF) [Homann 2007]; 52000 Da (FPLC, proteins are identified by peptide mass fingerprinting, as well as by using postsource decay fragmentation data recorded with an Ultraflex MALDI-TOF (matrix-assisted laser desorption ionization-time of flight) mass spectrometer) [Homann 2007]
pH optimum in Priestia megaterium: 6-7 [Homann 2007]; 6-7 (wild-type, 50 mM Sorensens phosphate buffer at 37°C, containing 500 mM sucrose using an enzyme concentration of 7.36 mg/l) [Homann 2007]
pH range in Priestia megaterium: 5.6-7.6 (the enzyme activity significantly decreases at pH values below 5.6 and above 7.6) [Homann 2007]; 5.6-7.6 (wild-type, 50 mM Sorensens phosphate buffer at 37°C, containing 500 mM sucrose using an enzyme concentration of 7.36 mg/l) [Homann 2007]
Temperature optimum in Priestia megaterium: 45 °C [Homann 2007]; 45 °C (wild-type, pH6.6, 50 mM Sorensens buffer) [Homann 2007]
Thermal stability in Priestia megaterium: 37 °C (high stability for at least 24 h) [Homann 2007]
Stability in Priestia megaterium: in standard reactions, long-term temperature treatment revealed a high protein stability at 37°C for at least 24h [Homann 2007]
Storage in Priestia megaterium: -20°C, pH 6.6, stable for more than 6 months [Homann 2007]; 20°C, more than 6 months, pH 6.6 [Homann 2007]
Cloning in Priestia megaterium: expression in Escherichia coli [Homann 2007]; wild-type enzyme and 16 variants are expressed in Escherichia coli [Homann 2007]
Purification in Priestia megaterium: by FPLC using a 15 ml CM-Sepharose column system [Homann 2007]
Names used in Priestia megaterium: levansucrase [Homann 2007]

Protein in Leuconostoc mesenteroides: m1ft (Q5IS34) [Kang 2005, Li 2015d]; studied in [Kang 2009]; gene mlft [Nam 2009]; isolated from fresh green peas [Ishida 2016]; levS (Q1L7R6) [Hill 2019]; A0A481MY41 [Jadaun 2019]
Natural substrates and products in Leuconostoc mesenteroides: levan synthesis from sucrose [Ishida 2016]; sucrose + [beta-D-fructofuranosyl-(2->6)]n alpha-D-glucopyranoside -> D-glucose + [beta-D-fructofuranosyl-(2->6)]n+1 alpha-D-glucopyranoside [Hill 2019]
Substrates and products in Leuconostoc mesenteroides: sucrose + (2,6-beta-D-fructosyl)n -> glucose + (2,6-beta-D-fructosyl)n+1 [Kang 2005]; sucrose + hydroquinone -> D-glucose + 4-hydroxyphenyl-beta-D-fructofuranoside (product: NMR product analysis, the product shows anti-oxidation activities and inhibition of tyrosinase and of 1,1-diphenyl-2-picrylhydrazyl scavenging activity, it also shows inhibition of lipid peroxidation, kinetics, overview) [Kang 2009]; sucrose + acarbose -> D-glucose + 1'-beta-D-fructofuranosyl alpha-acarbose (product: product analysis and structure determination by NMR spectroscopy) [Nam 2009]; measurement of sucrose hydrolysis [Ishida 2016]; sucrose + alpha-D-glucosyl-(1->2)-[(2->6)-beta-D-fructosyl]n -> D-glucose + alpha-D-glucosyl-(1->2)-[(2->6)-beta-D-fructosyl]n+1 [Ishida 2016]; sucrose + lactose -> D-glucose + beta-D-galactopyranosyl-(1->4)-beta-D-glucopyranosyl-(1->2)-beta-D-fructofuranoside (optimized conditions are pH 6.5, 50°C, 27% w/v sucrose, 27% w/v lactose, and 5 U/ml of the purified recombinant enzyme; product: i.e. lactosefructose or lactosucrose) [Li 2015d]; sucrose + sucrose -> D-glucose + levan [Hill 2019]; jaggary -> D-glucose + fructose + kestose + nystose + difructose + levan [Jadaun 2019]; sucrose + arabinose -> ? [Jadaun 2019]; sucrose + D-xylose -> ? [Jadaun 2019]; sucrose + fructose -> ? [Jadaun 2019]; sucrose + glucose -> ? [Jadaun 2019]; sucrose + lactose -> ? [Jadaun 2019]; sucrose + maltose -> ? [Jadaun 2019]; sucrose + mannose -> ? [Jadaun 2019]; sucrose + polygalacturonic acid -> ? [Jadaun 2019]; sucrose + raffinose -> melibiose + D-fructose + levan [Jadaun 2019]; sucrose + sorbitol -> ? [Jadaun 2019]; sucrose + stachyose -> manninotriose + D-fructose [Jadaun 2019]; sucrose + sucrose -> D-glucose + levan + fructooligosaccharides [Jadaun 2019]; surgarcane molasse -> D-glucose + fructose + kestose + nystose + difructose + levan [Jadaun 2019]; sweet sorghum juice -> D-glucose + fructose + kestose + nystose + difructose + levan [Jadaun 2019]; table sugar -> D-glucose + fructose + kestose + nystose + difructose + levan [Jadaun 2019]
Metals and ions in Leuconostoc mesenteroides: Ca2+ (activates, recombinant enzyme) [Ishida 2016]; Co2+ (activates strongly, recombinant enzyme) [Ishida 2016]; Rb+ (activates slightly, recombinant enzyme) [Ishida 2016]; Ca2+ (addition of 0.1 mM Ca2+ in the reaction medium, containing 0.05 mM EDTA, causes a significant increase in the enzyme's activity, achieving about 100% relative activity) [Jadaun 2019]
Inhibitors (-) in Leuconostoc mesenteroides: AgNO3 (1 mM, 86% inhibition) [Kang 2005]; FeSO4 (1 mM, 17% inhibition) [Kang 2005]; Cu2+ [Ishida 2016]; EDTA (97% inhibition) [Ishida 2016]; Fe2+ (strong inhibition) [Ishida 2016]; K+ [Ishida 2016]; Li+ [Ishida 2016]; Mg2+ [Ishida 2016]; Mn2+ [Ishida 2016]; Na+ [Ishida 2016]; Ni2+ [Ishida 2016]; Zn2+ [Ishida 2016]; EDTA (the presence of 0.05 mM EDTA results in a decrease in the enzymatic activity by about 80%) [Jadaun 2019]
KM in Leuconostoc mesenteroides: 26.6 mM for sucrose [Kang 2005]; 440 mM for sucrose (transfructosylating activity, at pH 6.0 and 37°C) [Hill 2019]; 131 mM for sucrose (at pH 6.0 and 37°C) [Jadaun 2019]
kcat in Leuconostoc mesenteroides: 1500 s-1 for sucrose (transfructosylating activity, at pH 6.0 and 37°C) [Hill 2019]
kcat/KM in Leuconostoc mesenteroides: 3.47 mM-1 s-1 for sucrose (transfructosylating activity, at pH 6.0 and 37°C) [Hill 2019]
Specific activity in Leuconostoc mesenteroides: 126.6 µmol/min/mg [Kang 2005]; 791 µmol/min/mg (purified recombinant His-tagged enzyme, pH 6.5, 50°C, transfructosylation with lactose as acceptor substrate) [Li 2015d]
Function in Leuconostoc mesenteroides: evolution (the enzyme belongs to the glycoside hydrolase family GH68) [Ishida 2016]; physiological function (Levansucrase from Leuconostoc mesenteroides NTM048 produces a levan exopolysaccharide with immunomodulating activity stimulating IgA production in mice) [Ishida 2016]
Subunits in Leuconostoc mesenteroides: dimer (2 * 47100, calculated from sequence) [Kang 2005]; dimer (2 * 51700, enzyme including a His-tag, SDS-PAGE) [Kang 2005]; x * 113400, calculated from amino acid sequence [Hill 2019]; x * 108000, truncated enzyme, SDS-PAGE [Jadaun 2019]; x * 112076, calculated from amino acid sequence [Jadaun 2019]
Molecular weight in Leuconostoc mesenteroides: 47100 Da (2 * 47100, calculated from sequence) [Kang 2005]; 51700 Da (2 * 51700, enzyme including a His-tag, SDS-PAGE) [Kang 2005]; 103000 Da (non-denaturing PAGE) [Kang 2005]
pH optimum in Leuconostoc mesenteroides: 6.2 (levan synthesis) [Kang 2005]; 5.5-6 (recombinant enzyme) [Ishida 2016]; 6.5 [Li 2015d]; 5.5 [Jadaun 2019]
pH range in Leuconostoc mesenteroides: 3.5-8.3 (pH 3.5: about 55% of maximal activity, pH 8.3: about 60% of maximal activity, levan synthesis) [Kang 2005]; 4-6 (the maximum enzymatic activity of the enzyme is obtained in the pH range of 5.0 to 6.0. The enzyme shows 60% activity at pH 4.0, while a significant loss in the enzyme's activity is observed towards the basic pH) [Jadaun 2019]
Temperature optimum in Leuconostoc mesenteroides: 30 °C (optimal temperature for levan formation) [Kang 2005]; 28 °C (assay at) [Nam 2009]; 30 °C (recombinant enzyme) [Ishida 2016]; 50 °C [Li 2015d]; 30 °C [Jadaun 2019]
Temperature range in Leuconostoc mesenteroides: 30-50 °C (a gradual loss in the enzyme's activity is recorded with the increase of temperature from 30 to 90°C. The enzyme exhibits 60% of its activity at 50°C, whereas, the activity is completely lost at temperature 70°C and above) [Jadaun 2019]
pI in Leuconostoc mesenteroides: 4.7 (calculated from amino acid sequence) [Jadaun 2019]
Thermal stability in Leuconostoc mesenteroides: 40-60 °C (the enzyme loses about 50% of its activity after incubation for 30 min at 40°C, while the enzyme incubated at 50°C retains about 20% activity. The complete loss in catalytic activity is observed upon incubation at 60°C and higher temperatures) [Jadaun 2019]
Cloning in Leuconostoc mesenteroides: expression in Escherichia coli [Kang 2005]; expression of His-tagged enzyme in Escherichia coli strain BL21(DE3) [Kang 2009]; gene mlft, expression of the His-tagged enzyme in Escherichia coli strain BL21(DE3) [Nam 2009]; recombinant expression of His-tagged enzyme in Escherichia coli [Ishida 2016]; recombinant His6-tagged enzyme expression in Escherichia coli strain BL21(DE3) [Li 2015d]; expressed in Escherichia coli BL21(DE3) cells [Hill 2019]; truncated levansucrase gene lacking the signal peptide is expressed in Escherichia coli BL21 cells [Jadaun 2019]
Purification in Leuconostoc mesenteroides: recombinant His-tagged enzyme from Escherichia coli strain BL21(DE3) by nickel affinity chromatography [Kang 2009, Nam 2009]; recombinant His-tagged enzyme from Escherichia coli by nickel affinity chromatography and ultrafiltration [Ishida 2016]; recombinant His6-tagged enzyme from Escherichia coli strain BL21(DE3) by nickel affinity chromatography and gel filtration [Li 2015d]; HisTrap column chromatography [Hill 2019]; TALON metal affinity resin column chromatography [Jadaun 2019]
Application in Leuconostoc mesenteroides: food industry (lactosucrose, a rare trisaccharide formed from sucrose and lactose by enzymatic transglycosylation, is a type of indigestible carbohydrate with a good prebiotic effect. Lactosucrose biosynthesis is efficiently carried out by a purified levansucrase from Leuconostoc mesenteroides B-512) [Li 2015d]
Names used in Leuconostoc mesenteroides: M1FT protein [Nam 2009]; LvnS [Ishida 2016]; LEVS [Jadaun 2019]; sucrose: 2, 6-beta-D-fructan 6-beta-Dfructosyltransferase [Jadaun 2019]

Protein in Pseudomonas syringae pv. tomato: lsc-3 (Q88BN6) (isozyme Lsc3, encoded by gene lsc3) [Visnapuu 2009]; lsc-3 (Q88BN6) (pv. tomato, gene lsc3) [Mardo 2014]; lsc-2 (Q883P5), lsc-3 (Q88BN6) (lsc-2 (Q883P5): pv. tomato, gene lsc2; lsc-3 (Q88BN6): pv. tomato, gene lsc3) [Visnapuu 2015]
Natural substrates and products in Pseudomonas syringae pv. tomato: isozyme Lsc3 synthesizes a high molecular weight fructan polymer, levan, from sucrose, but it also shows formation of fructooligosaccharides with potential prebiotic effects from both sucrose and raffinose, degrees of polymerization up to five, overview. Formation of fructooligosaccharides is enhanced by increased sucrose or raffinose concentrations of 600 mM and higher. Analysis of product in underivatized form by fully automated chip-based nanoelectrospray ionization, nanoESI, high-capacity ion trap mass spectrometry, HCT-MS. Structural analysis by tandem mass spectrometry, MS/MS, employing collision-induced dissociation at low energies, overview [Visnapuu 2009]; sucrose + beta-D-fructofuranosyl-[(2,6)beta-D-fructofuranosyl-]n alpha-D-glucopyranoside -> D-glucose + beta-D-fructofuranosyl-[(2,6)beta-D-fructofuranosyl-]n+1 alpha-D-glucopyranoside [Visnapuu 2009]; sucrose + alpha-D-glucosyl-(1->2)-[(2->6)-alpha-D-fructosyl]n -> D-glucose + alpha-D-glucosyl-(1->2)-[(2->6)-alpha-D-fructosyl]n+1 [Mardo 2014]
Substrates and products in Pseudomonas syringae pv. tomato: sucrose + beta-D-fructofuranosyl-[(2,6)beta-D-fructofuranosyl-]n alpha-D-glucopyranoside -> D-glucose + beta-D-fructofuranosyl-[(2,6)beta-D-fructofuranosyl-]n+1 alpha-D-glucopyranoside (sucrose is used as a starter unit to which fructose residues, cleaved from another sucrose molecule, become attached) [Visnapuu 2009]; assay of the growth phenotype of levansucrase-expressing bacteria on agar plate containing sucrose. Only wild-type Lsc3 produces levan giving a mucoid phenotype to the streaks of respective transformant. Quantitative evaluation of the sucrose-splitting (total) levansucrase activity on microplates [Mardo 2014]; 2 sucrose -> 6-kestose + D-glucose [Visnapuu 2015]; levan synthesis, the first reaction of levan synthesis is formation of 6-kestose from two molecules of sucrose, one acting as a fructosyl donor and the other as an acceptor. 6-Kestose is further extended through numerous transfructosylation reactions. The enzyme cleaves raffinose and stachyose [Visnapuu 2015]
Inhibitors (-) in Pseudomonas syringae pv. tomato: raffinose [Visnapuu 2015]
Ki in Pseudomonas syringae pv. tomato: 39.9 mM for raffinose (inhibition of sucrose hydrolysis, pH 6.0, 60°C) [Visnapuu 2015]; 49 mM for raffinose (inhibition of sucrose hydrolysis, pH 6.0, 60°C) [Visnapuu 2015]
KM in Pseudomonas syringae pv. tomato: 17.1 mM for sucrose (sucrose hydrolysis, pH 6.0-6.6, 60°C) [Visnapuu 2015]; 18.5 mM for sucrose (sucrose hydrolysis, pH 6.0-6.6, 60°C) [Visnapuu 2015]
kcat in Pseudomonas syringae pv. tomato: 328.3 s-1 for sucrose (sucrose hydrolysis, pH 6.0-6.6, 60°C) [Visnapuu 2015]; 504.4 s-1 for sucrose (sucrose hydrolysis, pH 6.0-6.6, 60°C) [Visnapuu 2015]
Specific activity in Pseudomonas syringae pv. tomato: 230 µmol/min/mg (purified recombinant enzyme) [Visnapuu 2009]; transfructosylation activity of wild-type and mutant enzymes (permeabilized cells/purified protein), overview [Mardo 2014]; 461.6 µmol/min/mg (purified recombinant wild-type enzyme, pH 6.0, 37°C) [Mardo 2014]
Function in Pseudomonas syringae pv. tomato: metabolism (bacterial levansucrases polymerize fructose residues of sucrose to beta-2,6 linked fructans-fructooligosaccharides (FOS) and levan) [Mardo 2014]; the enzyme has very high catalytic activity and stability. Key importance of residues Trp109, His113, Glu146 and Glu236 for the catalysis of Lsc3, the catalytic triad is formed by D62, D219, and E303 [Mardo 2014]; the three-dimensional structure of enzyme Lsc2 of Pseudomonas syringae pv. tomato is modeled on the basis of crystal structures of either LsdA of Gluconacetobacter diazotrophicus or beta-fructofuranosidase of Arthrobacter sp. K-1 [Visnapuu 2015]; the three-dimensional structure of enzyme Lsc3 of Pseudomonas syringae pv. tomato is modeled on the basis of crystal structures of either LsdA of Gluconacetobacter diazotrophicus or beta-fructofuranosidase of Arthrobacter sp. K-1 [Visnapuu 2015]; physiological function (in addition to fructooligosaccharides, levansucrases produce polymeric levan, degree of polymerization of which can be very high) [Visnapuu 2015]
Localisation in Pseudomonas syringae pv. tomato: extracellular [Mardo 2014, Visnapuu 2015]
Variants in Pseudomonas syringae pv. tomato: D219A (site-directed mutagenesis, inactive mutant) [Mardo 2014, Visnapuu 2015]; D225A (site-directed mutagenesis, the mutant shows reduced activity compared to the wild-type enzyme) [Mardo 2014, Visnapuu 2015]; D225N (site-directed mutagenesis, the mutant shows enhanced activity compared to the wild-type enzyme) [Mardo 2014]; D300A (site-directed mutagenesis, the mutant shows slightly enhanced activity compared to the wild-type enzyme) [Mardo 2014]; D333A (site-directed mutagenesis, the mutant shows reduced activity compared to the wild-type enzyme) [Mardo 2014, Visnapuu 2015]; D333N (site-directed mutagenesis, the mutant shows reduced activity compared to the wild-type enzyme) [Mardo 2014]; D62A (site-directed mutagenesis, inactive mutant) [Mardo 2014, Visnapuu 2015]; E211Q (site-directed mutagenesis, the mutant shows highly reduced activity compared to the wild-type enzyme) [Mardo 2014]; E236Q (site-directed mutagenesis, the mutant shows highly reduced activity compared to the wild-type enzyme) [Mardo 2014]; E303A (site-directed mutagenesis, inactive mutant) [Mardo 2014, Visnapuu 2015]; E303Q (site-directed mutagenesis, inactive mutant) [Mardo 2014, Visnapuu 2015]; H113A (site-directed mutagenesis, the mutant shows highly reduced activity compared to the wild-type enzyme) [Mardo 2014, Visnapuu 2015]; H113Q (site-directed mutagenesis, inactive mutant) [Mardo 2014]; H306A (site-directed mutagenesis, the mutant shows reduced activity compared to the wild-type enzyme) [Mardo 2014, Visnapuu 2015]; H321K (site-directed mutagenesis, almost inactive mutant) [Mardo 2014]; H321L (site-directed mutagenesis, almost inactive mutant) [Mardo 2014, Visnapuu 2015]; H321R (site-directed mutagenesis, almost inactive mutant) [Mardo 2014]; H321R (site-directed mutagenesis, significantly decreased polymerizing ability compared to the wild-type) [Mardo 2014]; H321S (site-directed mutagenesis, almost inactive mutant) [Mardo 2014, Visnapuu 2015]; L66A (site-directed mutagenesis, the mutant shows highly reduced activity compared to the wild-type enzyme) [Mardo 2014]; Vmax values for sucrose splitting of mutants, structure-function analysis of enzyme mutants, overview [Mardo 2014]; P220A (site-directed mutagenesis, the mutant shows reduced activity compared to the wild-type enzyme) [Mardo 2014, Visnapuu 2015]; Q301A (site-directed mutagenesis, significantly decreased polymerizing ability compared to the wild-type) [Mardo 2014]; Q301E (site-directed mutagenesis, the mutant shows slightly enhanced activity compared to the wild-type enzyme) [Mardo 2014]
Variants in Pseudomonas syringae pv. tomato: R304A (site-directed mutagenesis, inactive mutant) [Mardo 2014]; R304C (site-directed mutagenesis, inactive mutant) [Mardo 2014]; T302M (site-directed mutagenesis, the mutant shows slightly reduced activity compared to the wild-type enzyme) [Mardo 2014, Visnapuu 2015]; T302P (site-directed mutagenesis, the mutant shows reduced activity compared to the wild-type enzyme) [Mardo 2014, Visnapuu 2015]; T302P (site-directed mutagenesis, significantly decreased polymerizing ability compared to the wild-type) [Mardo 2014]; W109A (site-directed mutagenesis, almost inactive mutant) [Mardo 2014]; W61A (site-directed mutagenesis, inactive mutant) [Mardo 2014]; W61N (site-directed mutagenesis, inactive mutant) [Mardo 2014]; W80R (site-directed mutagenesis, the mutant shows highly reduced activity compared to the wild-type enzyme) [Mardo 2014]; D225N (site-directed mutagenesis, the mutant shows reduced activity compared to the wild-type enzyme) [Visnapuu 2015]; D300A (site-directed mutagenesis, the mutant shows reduced activity compared to the wild-type enzyme) [Visnapuu 2015]; D31N (site-directed mutagenesis, the mutant shows reduced activity compared to the wild-type enzyme) [Visnapuu 2015]; D333N (site-directed mutagenesis, the mutant shows similar activity as the wild-type enzyme) [Visnapuu 2015]; E110D (site-directed mutagenesis, the mutant shows slightly reduced activity compared to the wild-type enzyme) [Visnapuu 2015]; E146Q (site-directed mutagenesis, the mutant shows slightly increased activity compared to the wild-type enzyme) [Visnapuu 2015]; E236Q (site-directed mutagenesis, the mutant shows reduced activity compared to the wild-type enzyme) [Visnapuu 2015]; H113Q (site-directed mutagenesis, the mutant shows highly reduced activity compared to the wild-type enzyme) [Visnapuu 2015]; H321K (site-directed mutagenesis, the mutant shows highly reduced activity compared to the wild-type enzyme) [Visnapuu 2015]; H321R (site-directed mutagenesis, the mutant shows highly reduced activity compared to the wild-type enzyme) [Visnapuu 2015]; L66A (site-directed mutagenesis, the mutant shows reduced activity compared to the wild-type enzyme) [Visnapuu 2015]; Q301A (site-directed mutagenesis, the mutant shows highly reduced activity compared to the wild-type enzyme) [Visnapuu 2015]; Q301E (site-directed mutagenesis, the mutant shows reduced activity compared to the wild-type enzyme) [Visnapuu 2015]; R304A (site-directed mutagenesis, almost inactive mutant) [Visnapuu 2015]
Variants in Pseudomonas syringae pv. tomato: R304C (site-directed mutagenesis, the mutant shows highly reduced activity compared to the wild-type enzyme) [Visnapuu 2015]; V248A (site-directed mutagenesis, the mutant shows reduced activity compared to the wild-type enzyme) [Visnapuu 2015]; W109A (site-directed mutagenesis, the mutant shows highly reduced activity compared to the wild-type enzyme) [Visnapuu 2015]; W109F (site-directed mutagenesis, the mutant shows reduced activity compared to the wild-type enzyme) [Visnapuu 2015]; W109R (site-directed mutagenesis, the mutant shows highly reduced activity compared to the wild-type enzyme) [Visnapuu 2015]; W61A (site-directed mutagenesis, the mutant shows highly reduced activity compared to the wild-type enzyme) [Visnapuu 2015]; W61N (site-directed mutagenesis, almost inactive mutant) [Visnapuu 2015]; W63A (site-directed mutagenesis, the mutant shows reduced activity compared to the wild-type enzyme) [Visnapuu 2015]
Subunits in Pseudomonas syringae pv. tomato: three-dimensional structure comparison, overview [Mardo 2014]
pH optimum in Pseudomonas syringae pv. tomato: 6 (assay at) [Visnapuu 2009, Mardo 2014]; 6 (sucrose hydrolysis) [Visnapuu 2015]
Temperature optimum in Pseudomonas syringae pv. tomato: 37 °C (assay at) [Visnapuu 2009, Mardo 2014]; 20 °C (transfructosylation) [Visnapuu 2015]; 50 °C (sucrose hydrolysis) [Visnapuu 2015]; 60 °C (sucrose hydrolysis) [Visnapuu 2015]
Cloning in Pseudomonas syringae pv. tomato: gene lsc3, expression in Escherichia coli [Visnapuu 2009]; gene lsc3, sequence comparison, recombinant expression of N-terminally His6-tagged wild-type and mutant enzymes in Escherichia coli strain BL21(DE3) [Mardo 2014]
Purification in Pseudomonas syringae pv. tomato: recombinant isozyme Lsc3 from Escherichia coli by ammonium sulfate fractionation and gel filtration [Visnapuu 2009]
Application in Pseudomonas syringae pv. tomato: synthesis (levansucrase Lsc3 of Pseudomonas syringae pv. tomato has very high catalytic activity and stability making it a promising biotechnological catalyst for FOS and levan synthesis) [Mardo 2014]
Names used in Pseudomonas syringae pv. tomato: Lsc3 [Visnapuu 2009, Mardo 2014, Visnapuu 2015]; sucrose:2,6-beta-D-fructan:6-beta-D-fructosyltransferase [Visnapuu 2009]; Lsc-3 [Mardo 2014]; Lsc2 [Visnapuu 2015]

Protein in Bacillus licheniformis: studied in [Li 2015a, Kanjanatanin 2019]; W8GV60 [Visnapuu 2015]; gene sacB [Lu 2014]
Natural substrates and products in Bacillus licheniformis: levansucrase catalyzes three distinct reactions depending on the fructosyl acceptor molecule, including polymerization, transfructosylation, and hydrolysis. Wide substrate specificity of levansucrase toward monosaccharides, disaccharides, and aromatic and alkyl alcohols, producing diverse sucrose analogues, hetero-oligosaccharides (especially lactosucrose), and fructosides, overview [Li 2015a]; sucrose + [beta-D-fructofuranosyl-(2->6)]n alpha-D-glucopyranoside -> D-glucose + [beta-D-fructofuranosyl-(2->6)]n+1 alpha-D-glucopyranoside [Kanjanatanin 2019]
Substrates and products in Bacillus licheniformis: levansucrase catalyzes three distinct reactions depending on the fructosyl acceptor molecule: polymerization (using the growing fructan chain as an acceptor), transfructosylation (using monosaccharides, disaccharides, or oligosaccharides as acceptors), and hydrolysis (using water as an acceptor), overview [Li 2015a]; 2 sucrose -> 6-kestose + D-glucose [Visnapuu 2015]; levan synthesis, the first reaction of levan synthesis is formation of 6-kestose from two molecules of sucrose, one acting as a fructosyl donor and the other as an acceptor. 6-Kestose is further extended through numerous transfructosylation reactions [Visnapuu 2015]; broad transglycosylation capability of the levansucrase from Bacillus licheniformis strain 8-37-0-1, substrate specificity, overview. When using sucrose as the donor, the enzyme displays a wide range of acceptor specificity and is able to transfer fructosyl to a series of sugar acceptors including hexose, pentose, beta- or alpha-disaccharides, along with the difficult branched alcohols. Product analysis by mass and NMR spectrometry [Lu 2014]; sucrose + cellobiose -> D-glucose + beta-D-glucopyranosyl-(1->4)-beta-D-glucopyranosyl-(1->2)-beta-D-fructofuranoside [Lu 2014]; sucrose + D-xylose -> D-glucose + alpha-D-xylopyranosyl-(1->2)-beta-D-fructofuranoside [Lu 2014]; sucrose + lactose -> D-glucose + beta-D-galactopyranosyl-(1->4)-alpha-D-glucopyranosyl-(1->2)-beta-D-fructofuranoside [Lu 2014]; sucrose + maltose -> D-glucose + alpha-D-glucopyranosyl-(1->4)-alpha-D-glucopyranosyl-(1->2)-beta-D-fructofuranoside [Lu 2014]; the enzyme also hydrolyzes sucrose to D-glucose and D-fructose [Kanjanatanin 2019]; sucrose + sucrose -> D-glucose + 1-kestose + nystose + ? [Kanjanatanin 2019]
KM in Bacillus licheniformis: Michaelis-Menten kinetics [Lu 2014]; 19.6 mM for sucrose (wild type enzyme, hydrolytic activity, at pH 6.0 and 50°C) [Kanjanatanin 2019]; 44.46 mM for sucrose (wild type enzyme, total activity, at pH 6.0 and 50°C) [Kanjanatanin 2019]; 44.74 mM for sucrose (mutant enzyme K372Y, hydrolytic activity, at pH 6.0 and 50°C) [Kanjanatanin 2019]; 77.91 mM for sucrose (mutant enzyme K372Y, total activity, at pH 6.0 and 50°C) [Kanjanatanin 2019]; 86.69 mM for sucrose (mutant enzyme K372A, hydrolytic activity, at pH 6.0 and 50°C) [Kanjanatanin 2019]; 113.13 mM for sucrose (mutant enzyme K372A, transfructosylation activity, at pH 6.0 and 50°C) [Kanjanatanin 2019]; 127.96 mM for sucrose (mutant enzyme N251W, transfructosylation activity, at pH 6.0 and 50°C) [Kanjanatanin 2019]; 127.96 mM for sucrose (wild type enzyme, transfructosylation activity, at pH 6.0 and 50°C) [Kanjanatanin 2019]; 137.62 mM for sucrose (mutant enzyme N251W/K372Y, transfructosylation activity, at pH 6.0 and 50°C) [Kanjanatanin 2019]; 176.72 mM for sucrose (mutant enzyme K372Y, transfructosylation activity, at pH 6.0 and 50°C) [Kanjanatanin 2019]; 193.4 mM for sucrose (mutant enzyme K372A, total activity, at pH 6.0 and 50°C) [Kanjanatanin 2019]; 795.22 mM for sucrose (mutant enzyme N251W/K372Y, total activity, at pH 6.0 and 50°C) [Kanjanatanin 2019]; 820.75 mM for sucrose (mutant enzyme N251W, hydrolytic activity, at pH 6.0 and 50°C) [Kanjanatanin 2019]; 978.37 mM for sucrose (mutant enzyme N251W, total activity, at pH 6.0 and 50°C) [Kanjanatanin 2019]
kcat in Bacillus licheniformis: 41.8 s-1 for sucrose (mutant enzyme K372A, hydrolytic activity, at pH 6.0 and 50°C) [Kanjanatanin 2019]; 58.24 s-1 for sucrose (mutant enzyme N251W/K372Y, transfructosylation activity, at pH 6.0 and 50°C) [Kanjanatanin 2019]; 81.77 s-1 for sucrose (mutant enzyme N251W, transfructosylation activity, at pH 6.0 and 50°C) [Kanjanatanin 2019]; 99.69 s-1 for sucrose (mutant enzyme K372A, transfructosylation activity, at pH 6.0 and 50°C) [Kanjanatanin 2019]; 144.68 s-1 for sucrose (mutant enzyme K372Y, hydrolytic activity, at pH 6.0 and 50°C) [Kanjanatanin 2019]; 156.86 s-1 for sucrose (mutant enzyme K372A, total activity, at pH 6.0 and 50°C) [Kanjanatanin 2019]; 207.11 s-1 for sucrose (wild type enzyme, hydrolytic activity, at pH 6.0 and 50°C) [Kanjanatanin 2019]; 214.01 s-1 for sucrose (mutant enzyme K372Y, transfructosylation activity, at pH 6.0 and 50°C) [Kanjanatanin 2019]; 220.35 s-1 for sucrose (mutant enzyme N251W/K372Y, total activity, at pH 6.0 and 50°C) [Kanjanatanin 2019]; 326.62 s-1 for sucrose (mutant enzyme K372Y, total activity, at pH 6.0 and 50°C) [Kanjanatanin 2019]; 373.22 s-1 for sucrose (wild type enzyme, total activity, at pH 6.0 and 50°C) [Kanjanatanin 2019]; 672.38 s-1 for sucrose (wild type enzyme, transfructosylation activity, at pH 6.0 and 50°C) [Kanjanatanin 2019]; 758.78 s-1 for sucrose (mutant enzyme N251W, hydrolytic activity, at pH 6.0 and 50°C) [Kanjanatanin 2019]; 1118.63 s-1 for sucrose (mutant enzyme N251W, total activity, at pH 6.0 and 50°C) [Kanjanatanin 2019]
kcat/KM in Bacillus licheniformis: 0.28 mM-1 s-1 for sucrose (mutant enzyme N251W/K372Y, total activity, at pH 6.0 and 50°C) [Kanjanatanin 2019]; 0.42 mM-1 s-1 for sucrose (mutant enzyme N251W/K372Y, transfructosylation activity, at pH 6.0 and 50°C) [Kanjanatanin 2019]; 0.46 mM-1 s-1 for sucrose (wild type enzyme, transfructosylation activity, at pH 6.0 and 50°C) [Kanjanatanin 2019]; 0.48 mM-1 s-1 for sucrose (mutant enzyme K372A, hydrolytic activity, at pH 6.0 and 50°C) [Kanjanatanin 2019]; 0.64 mM-1 s-1 for sucrose (mutant enzyme N251W, transfructosylation activity, at pH 6.0 and 50°C) [Kanjanatanin 2019]; 0.81 mM-1 s-1 for sucrose (mutant enzyme K372A, total activity, at pH 6.0 and 50°C) [Kanjanatanin 2019]; 0.88 mM-1 s-1 for sucrose (mutant enzyme K372A, transfructosylation activity, at pH 6.0 and 50°C) [Kanjanatanin 2019]; 0.92 mM-1 s-1 for sucrose (mutant enzyme N251W, hydrolytic activity, at pH 6.0 and 50°C) [Kanjanatanin 2019]; 1.14 mM-1 s-1 for sucrose (mutant enzyme N251W, total activity, at pH 6.0 and 50°C) [Kanjanatanin 2019]; 1.21 mM-1 s-1 for sucrose (mutant enzyme K372Y, transfructosylation activity, at pH 6.0 and 50°C) [Kanjanatanin 2019]; 3.23 mM-1 s-1 for sucrose (mutant enzyme K372Y, hydrolytic activity, at pH 6.0 and 50°C) [Kanjanatanin 2019]; 4.19 mM-1 s-1 for sucrose (mutant enzyme K372Y, total activity, at pH 6.0 and 50°C) [Kanjanatanin 2019]; 8.45 mM-1 s-1 for sucrose (wild type enzyme, total activity, at pH 6.0 and 50°C) [Kanjanatanin 2019]; 10.57 mM-1 s-1 for sucrose (wild type enzyme, hydrolytic activity, at pH 6.0 and 50°C) [Kanjanatanin 2019]
Specific activity in Bacillus licheniformis: maximum levan formation of 7.1 mg/mL at pH 6.5 [Lu 2014]
Function in Bacillus licheniformis: metabolism (the enzyme is a key biocatalyst in the synthesis of levan and levan-type fructooligosaccharides) [Li 2015a]; physiological function (transfructosylation reaction is an important method for producing lactosucrose, in which sucrose and lactose serve as the fructosyl donor and acceptor, respectively) [Li 2015a]; physiological function (in addition to fructooligosaccharides, levansucrases produce polymeric levan, degree of polymerization of which can be very high) [Visnapuu 2015]; the recombinant enzyme shows similar biochemical properties to the native one [Lu 2014]
Localisation in Bacillus licheniformis: extracellular [Li 2015a]; intracellular [Visnapuu 2015]; extracellular (the enzyme has a putative signal peptide in the N-terminal region,with a predicted cleavage site between the 29th and 30th aminoacids) [Lu 2014]
Variants in Bacillus licheniformis: E349F (inactive) [Kanjanatanin 2019]; E349F/K372Y (inactive) [Kanjanatanin 2019]; E349W (inactive) [Kanjanatanin 2019]; K372A (the mutant shows reduced activity compared to the wild type enzyme) [Kanjanatanin 2019]; K372Y (the mutant shows reduced activity compared to the wild type enzyme) [Kanjanatanin 2019]; N251W (the mutant shows reduced activity compared to the wild type enzyme) [Kanjanatanin 2019]; N251W/E349F (inactive) [Kanjanatanin 2019]; N251W/E349W/K372Y (inactive) [Kanjanatanin 2019]; N251W/K372Y (the mutant shows reduced activity compared to the wild type enzyme) [Kanjanatanin 2019]
Subunits in Bacillus licheniformis: monomer (1 * 51000, SDS-PAGE) [Lu 2014]
Molecular weight in Bacillus licheniformis: 51000 Da (native enzyme, gel filtration) [Lu 2014]
pH optimum in Bacillus licheniformis: 6.5 (native and recombinant enzyme) [Lu 2014]
pH range in Bacillus licheniformis: 4-8.5 (native and recombinant enzymes, 50% of maximal activity at pH 4.0 and pH 8.5) [Lu 2014]
Temperature optimum in Bacillus licheniformis: 40 °C (native and recombinant enzyme) [Lu 2014]
Temperature range in Bacillus licheniformis: 20-60 °C (native and recombinant enzymes lose 80% activities at temperatures below 20°C and are nearly inactive at above 60°C) [Lu 2014]
Cloning in Bacillus licheniformis: gene sacB, DNA and amino acid sequence determination and analysis, recombinant expression in Escherichia coli [Lu 2014]; expressed in Escherichia coli Top10 cells [Kanjanatanin 2019]
Purification in Bacillus licheniformis: native enzyme from strain 8-37-0-1 by ammonium sulfate fractionation, anion-exchange chromatography, and ultrafiltration to homogeneity [Lu 2014]; Toyopearl DEAE-650M column chromatography [Kanjanatanin 2019]
Application in Bacillus licheniformis: food industry (the enzyme is interesting in food and pharmaceutical industries for synthesis of diverse sucrose analogues, hetero-oligosaccharides (especially lactosucrose), and interesting fructosides from a wide range of substrates, i.e. monosaccharides, disaccharides, and aromatic and alkyl alcohols) [Li 2015a]

References:
[Kang 2005] Kang, H.K.; Seo, M.Y.; Seo, E.S.; Kim, D.; Chung, S.Y.; Kimura, A.; Day, D.F.; Robyt, J.F. Cloning and expression of levansucrase from Leuconostoc mesenteroides B-512 FMC in Escherichia coli (2005), Biochim. Biophys. Acta, 1727, 5-15.
[Homann 2007] Homann, A.; Biedendieck, R.; Gtze, S.; Jahn, D.; Seibel, J. Insights into polymer versus oligosaccharide synthesis: mutagenesis and mechanistic studies of a novel levansucrase from Bacillus megaterium (2007), Biochem. J., 407, 189-198.
[Kang 2009] Kang, J.; Kim, Y.M.; Kim, N.; Kim, D.W.; Nam, S.H.; Kim, D. Synthesis and characterization of hydroquinone fructoside using Leuconostoc mesenteroides levansucrase (2009), Appl. Microbiol. Biotechnol., 83, 1009-1016.
[Nam 2009] Nam, S.; Moon, Y.; Kang, J.; Kim, Y.; Robyt, J.; Kim, D. Synthesis, structural analysis and application of novel acarbose-fructoside using levansucrase (2009), Enzyme Microb. Technol., 45, 247-252.
[Visnapuu 2009] Visnapuu, T.; Zamfir, A.D.; Mosoarca, C.; Stanescu, M.D.; Alamaee, T. Fully automated chip-based negative mode nanoelectrospray mass spectrometry of fructooligosaccharides produced by heterologously expressed levansucrase from Pseudomonas syringae pv. tomato DC3000 (2009), Rapid Commun. Mass Spectrom., 23, 1337-1346.
[Li 2015a] Li, W.; Yu, S.; Zhang, T.; Jiang, B.; Mu, W. Recent novel applications of levansucrases (2015), Appl. Microbiol. Biotechnol., 99, 6959-6969.
[Ishida 2016] Ishida, R.; Sakaguchi, K.; Matsuzaki, C.; Katoh, T.; Ishida, N.; Yamamoto, K.; Hisa, K. Levansucrase from Leuconostoc mesenteroides NTM048 produces a levan exopolysaccharide with immunomodulating activity (2016), Biotechnol. Lett., 38, 681-687.
[Li 2015d] Li, W.; Yu, S.; Zhang, T.; Jiang, B.; Stressler, T.; Fischer, L.; Mu, W. Efficient biosynthesis of lactosucrose from sucrose and lactose by the purified recombinant levansucrase from Leuconostoc mesenteroides B-512 FMC (2015), J. Agric. Food Chem., 63, 9755-9763.
[Mardo 2014] Mardo, K.; Visnapuu, T.; Gromkova, M.; Aasamets, A.; Viigand, K.; Vija, H.; Alamaee, T. High-throughput assay of levansucrase variants in search of feasible catalysts for the synthesis of fructooligosaccharides and levan (2014), Molecules, 19, 8434-8455.
[Visnapuu 2015] Visnapuu, T.; Mardo, K.; Alamaee, T. Levansucrases of a Pseudomonas syringae pathovar as catalysts for the synthesis of potentially prebiotic oligo- and polysaccharides (2015), New Biotechnol., 32, 597-605.
[Lu 2014] Lu, L.; Fu, F.; Zhao, R.; Jin, L.; He, C.; Xu, L.; Xiao, M. A recombinant levansucrase from Bacillus licheniformis 8-37-0-1 catalyzes versatile transfructosylation reactions (2014), Process Biochem., 49, 1503-1510.
[Ortiz-Soto 2019] Ortiz-Soto, M.E.; Porras-Dominguez, J.R.; Seibel, J.; Lopez-Munguia, A. A close look at the structural features and reaction conditions that modulate the synthesis of low and high molecular weight fructans by levansucrases (2019), Carbohydr. Polym., 219, 130-142 .
[Hill 2019] Hill, A.; Chen, L.; Mariage, A.; Petit, J.; De Berardinis, V.; Karboune, S. Discovery of new levansucrase enzymes with interesting properties and improved catalytic activity to produce levan and fructooligosaccharides (2019), Catal. Sci. Technol., 9, 2931-2944 .
[Jadaun 2019] Jadaun, J.S.; Narnoliya, L.K.; Agarwal, N.; Singh, S.P. Catalytic biosynthesis of levan and short-chain fructooligosaccharides from sucrose-containing feedstocks by employing the levansucrase from Leuconostoc mesenteroides MTCC10508 (2019), Int. J. Biol. Macromol., 127, 486-495 .
[Kanjanatanin 2019] Kanjanatanin, P.; Pichyangkura, R.; Sitthiyotha, T.; Charoenwongpaiboon, T.; Wangpaiboon, K.; Chunsrivirot, S. Computational design of Bacillus licheniformis RN-01 levansucrase for control of the chain length of levan-type fructooligosaccharides (2019), Int. J. Biol. Macromol., 140, 1239-1248 .